Caption: The proposed regulatory pathways are based on the present results and those of , , and in vivo, and also known pathways in vitro. Grey boxes show excitatory stimuli in vivo; stippled boxes with dotted lines show inhibitors investigated here and by . IP3, inositol trisphosphate; Ras, a monomeric G-protein implicated in the activation of both the p38–MAP kinase and MEK–ERK pathway. Many aspects of this working hypothesis remain untested.
Paper: Signal pathways regulating hyaluronan secretion into static and cycled synovial joints of rabbits. K R Ingram, et al. J Physiol. 2009 Sep 1;587(Pt 17):4361-4376. PMC2754372, Figure 5
Pathway figure: Signal pathways regulating hyaluronan secretion into static and cycled synovial joints of rabbits
